EC 5.3.1.24: phosphoribosylanthranilate isomerase (BRENDA) (part 3 of 3)
Reaction: N-(5-phospho-beta-D-ribosyl)anthranilate = 1-(2-carboxyphenylamino)-1-deoxy-D-ribulose 5-phosphate

Application:
- biotechnology (the work provides a method of exchanging variably sized loops within the (beta/alpha)8 fold, affording a novel starting point for the screening of novel activities as well as modest diversions from an original activity); Escherichia coli [Ochoa-Leyva 2009]

Names used:
- imidazole glycerol phosphate synthase mutant enzyme forms that generate phosphoribosylanthranilate isomerase activity: D130V, D130T, D130P. Mutant form of EC 5.3.1.6 that generate phosphoribosylanthranilate isomerase activity: D127V, D127K, D127T, D127G, D127F, D127V/T164H; Thermotoga maritima [Leopoldseder 2004]
- N-(5'-phosphoribosyl)anthranilate isomerase; Saccharomyces cerevisiae, Escherichia coli [Cottier 2006, Akanuma 2008, Setiyaputra 2011, Akanuma 2011]
- N-(5'-phosphoribosyl)anthranilate isomerase/dehydratase; Chlamydia trachomatis [Adams 2014]
- PfTrpF; Pyrococcus furiosus [Repo 2012]
- phosphoribosyl anthranilate isomerase; Thermus thermophilus HB8, Streptomyces coelicolor [Taka 2005, Noda-Garcia 2010]
- phosphoribosyl isomerase A; Streptomyces coelicolor [Noda-Garcia 2010]
- phosphoribosylanthranilate isomerase; Escherichia coli, Thermotoga maritima [Ochoa-Leyva 2009, Evran 2012, Reisinger 2012]
- PRA isomerase; Escherichia coli, Streptomyces coelicolor, Thermotoga maritima [Patrick 2008, Noda-Garcia 2010, Evran 2012, Reisinger 2012]
- PRAI; Escherichia coli [Patrick 2008, Ochoa-Leyva 2009]
- PRAI (PRAI is the C-terminal domain of a bifunctional indole-3-glycerol phosphate synthase:N-(5'-phosphoribosyl)anthranilate isomerase enzyme in Escherichia coli); Escherichia coli [Setiyaputra 2011]
- PRAI-LoxP (variant of phosphoribosylanthranilate isomerase with an insertion coding for a Cre-lox recognition site in the loop linking alpha-helix 4 and beta-stand 5); Escherichia coli [Ochoa-Leyva 2009]
- PRAI[ML256-452] (engineered monofunctional variant of IGPS:PRAI, excised monomeric domain); Escherichia coli, Saccharomyces cerevisiae [Eberhard 1995]
- PRAI[ML256-452] engineered monofunctional variant of IGPS:PRAI, excised monomeric domain; Escherichia coli, Saccharomyces cerevisiae [Hommel 1995]
- PriA; Streptomyces coelicolor [Noda-Garcia 2010]
- PurF(I198V) (the glutamine phosphoribosylpyrophosphate amidotransferase mutant I198V possesses detectable PRAI activity); Escherichia coli [Patrick 2008]
- Trp1; Saccharomycopsis fibuligera [Park 2015]
- Trp1p; Saccharomyces cerevisiae [Cottier 2006]
- TrpF; Thermotoga maritima, Escherichia coli, Thermococcus kodakarensis [Henn-Sax 2002, Akanuma 2011, Evran 2012, Reisinger 2012, Perveen 2016]
- TrpF (a (beta/alpha)8-barrel enzyme involved in the tryptophan biosynthetic pathway); Escherichia coli [Akanuma 2008]
- TrpFCtL2; Chlamydia trachomatis [Adams 2014]
- TtPRAI; Thermus thermophilus HB8 [Taka 2005]
- xPRAI (monomeric variant of PRAI from Saccharomyces cerevisiae expressed in Escherichia coli); Saccharomyces cerevisiae [Eberhard 1995]
- xPRAI monomeric variant of PRAI from Saccharomyces cerevisiae expressed in Escherichia coli Saccharomyces cerevisiae; Saccharomyces cerevisiae [Hommel 1995]

KM (mM):
- 0.0032 N-(5-phospho-beta-D-ribosyl)anthranilate pH 7.5, 25°C, recombinant xPRAI, expressed in Escherichia coli; Saccharomyces cerevisiae [Hommel 1995]
- 0.0047 N-(5-phospho-beta-D-ribosyl)anthranilate 25°C, monomeric domain PRAI[ML256-452]; Escherichia coli [Hommel 1995]
- 0.0047 N-(5-phospho-beta-D-ribosyl)anthranilate pH 7.5; Escherichia coli [Hommel 1995]
- 0.0049 N-(5-phospho-beta-D-ribosyl)anthranilate 25°C, bifunctional IGPS:PRAI; Escherichia coli [Hommel 1995]
- 0.0049 N-(5-phospho-beta-D-ribosyl)anthranilate pH 7.5; Escherichia coli [Hommel 1995]

Organism:
- bifunctional indole-3-glycerol-phosphate synthetase/PRA isomerase complex [Hommel 1995]
- naturally monofunctional enzyme [Hommel 1995]
- xPRAI [Hommel 1995]

kcat (1/s):
- 32 N-(5-phospho-beta-D-ribosyl)anthranilate 25°C, monomeric domain PRAI[ML256-452]; Escherichia coli [Hommel 1995]
- 32 N-(5-phospho-beta-D-ribosyl)anthranilate pH 7.5; Escherichia coli [Hommel 1995]
- 40 N-(5-phospho-beta-D-ribosyl)anthranilate bifunctional IGPS:PRAI; Escherichia coli [Hommel 1995]
- 40 N-(5-phospho-beta-D-ribosyl)anthranilate pH 7.5, 25°C; Escherichia coli [Hommel 1995]
- 69 N-(5-phospho-beta-D-ribosyl)anthranilate pH 7.5, 25°C, recombinant xPRAI, expressed in E. coli; Saccharomyces cerevisiae [Hommel 1995]

Ki (mM):
- 0.0017 reduced 1-(2-carboxyphenylamino)-1-deoxy-D-ribulose 5-phosphate pH 7.5, 25°C, recombinant xPRAI, expressed in Escherichia coli; Saccharomyces cerevisiae [Hommel 1995]
- 0.0065 reduced 1-(2-carboxyphenylamino)-1-deoxy-D-ribulose 5-phosphate 25°C, bifunctional IGPS:PRAI; Escherichia coli [Hommel 1995]
- 0.0065 reduced 1-(2-carboxyphenylamino)-1-deoxy-D-ribulose 5-phosphate pH 7.5; Escherichia coli [Hommel 1995]
- 0.0068 reduced 1-(2-carboxyphenylamino)-1-deoxy-D-ribulose 5-phosphate 25°C, monomeric domain PRAI[ML256-452]; Escherichia coli [Hommel 1995]
- 0.0068 reduced 1-(2-carboxyphenylamino)-1-deoxy-D-ribulose 5-phosphate pH 7.5; Escherichia coli [Hommel 1995]

References:
[Eberhard 1995] Eberhard, M.; Tsai-Pflugfelder, M.; Bolewska, K.; Hommel, U.; Kirschner, K. Indoleglycerol phosphate synthase - phosphoribosyl anthranilate isomerase: comparison of the bifunctional enzyme from Escherichia coli with engineered monofunctional domains (1995), Biochemistry, 34, 5419-5428.
[Hommel 1995] Hommel, U.; Eberhard, M.; Kirschner, K. Phosphoribosyl anthranilate isomerase catalyzes a reversible amadori reaction (1995), Biochemistry, 34, 5429-5439.
[Henn-Sax 2002] Henn-Sax, M.; Thoma, R.; Schmidt, S.; Hennig, M.; Kirschner, K.; Sterner, R. Two (betaalpha)8-barrel enzymes of histidine and tryptophan biosynthesis have similar reaction mechanisms and common strategies for protecting their labile substrates (2002), Biochemistry, 41, 12032-12042.
[Taka 2005] Taka, J.; Ogasahara, K.; Jeyakanthan, J.; Kunishima, N.; Kuroishi, C.; Sugahara, M.; Yokoyama, S.; Yutani, K. Stabilization due to dimer formation of phosphoribosyl anthranilate isomerase from Thermus thermophilus HB8: X-ray Analysis and DSC experiments (2005), J. Biochem., 137, 569-578.
[Leopoldseder 2004] Leopoldseder, S.; Claren, J.; Jurgens, C.; Sterner, R. Interconverting the catalytic activities of (betaalpha)(8)-barrel enzymes from different metabolic pathways: sequence requirements and molecular analysis (2004), J. Mol. Biol., 337, 871-879.
[Cottier 2006] Cottier, V.; Barberis, A.; Luethi, U. Novel yeast cell-based assay to screen for inhibitors of human cytomegalovirus protease in a high-throughput format (2006), Antimicrob. Agents Chemother., 50, 565-571.
[Patrick 2008] Patrick, W.M.; Matsumura, I. A study in molecular contingency: glutamine phosphoribosylpyrophosphate amidotransferase is a promiscuous and evolvable phosphoribosylanthranilate isomerase (2008), J. Mol. Biol., 377, 323-336.
[Akanuma 2008] Akanuma, S.; Yamagishi, A. Experimental evidence for the existence of a stable half-barrel subdomain in the (beta/alpha)8-barrel fold (2008), J. Mol. Biol., 382, 458-466.
[Ochoa-Leyva 2009] Ochoa-Leyva, A.; Soberon, X.; Sanchez, F.; Argueello, M.; Montero-Moran, G.; Saab-Rincon, G. Protein design through systematic catalytic loop exchange in the (beta/alpha)8 fold (2009), J. Mol. Biol., 387, 949-964.
[Noda-Garcia 2010] Noda-Garcia, L.; Camacho-Zarco, A.R.; Verdel-Aranda, K.; Wright, H.; Soberon, X.; Fueloep, V.; Barona-Gomez, F. Identification and analysis of residues contained on beta --> alpha loops of the dual-substrate (beta alpha)8 phosphoribosyl isomerase A specific for its phosphoribosyl anthranilate isomerase activity (2010), Protein Sci., 19, 535-543.
[Setiyaputra 2011] Setiyaputra, S.; Mackay, J.P.; Patrick, W.M. The structure of a truncated phosphoribosylanthranilate isomerase suggests a unified model for evolution of the (betaalpha)8 barrel fold (2011), J. Mol. Biol., 408, 291-303.
[Akanuma 2011] Akanuma, S.; Yamagishi, A. Roles for the two N-terminal (beta/alpha) modules in the folding of a (beta/alpha)8-barrel protein as studied by fragmentation analysis (2011), Proteins, 79, 221-231.
[Repo 2012] Repo, H.; Oeemig, J.S.; Djupsjöbacka, J.; Iwai, H.; Heikinheimo, P. A monomeric TIM-barrel structure from Pyrococcus furiosus is optimized for extreme temperatures (2012), Acta Crystallogr. Sect. D, 68, 1479-1487.
[Evran 2012] Evran, S.; Telefoncu, A.; Sterner, R. Directed evolution of (betaalpha)8-barrel enzymes: establishing phosphoribosylanthranilate isomerisation activity on the scaffold of the tryptophan synthase alpha-subunit (2012), Protein Eng. Des. Sel., 25, 285-293.
[Reisinger 2012] Reisinger, B.; Bocola, M.; List, F.; Claren, J.; Rajendran, C.; Sterner, R. A sugar isomerization reaction established on various (betaalpha)8-barrel scaffolds is based on substrate-assisted catalysis (2012), Protein Eng. Des. Sel., 25, 751-760.
[Adams 2014] Adams, N.E; Thiaville, J.J; Proestos, J.; Juarez-Vazquez, A.L.; McCoy, A.J.; Barona-Gomez, F.; Iwata-Reuyl, D.; de Crecy-Lagard, V.; Maurelli, A.T. Promiscuous and adaptable enzymes fill "holes" in the tetrahydrofolate pathway in Chlamydia species (2014), mBio, 5, e01378-14.
[Perveen 2016] Perveen, S.; Rashid, N.; Papageorgiou, A. Crystal structure of a phosphoribosyl anthranilate isomerase from the hyperthermophilic archaeon Thermococcus kodakaraensis (2016), Acta Crystallogr. Sect. F, 72, 804-812 .
[Park 2015] Park, E.H.; Kim, M.D. Isolation of the phosphoribosyl anthranilate isomerase gene (TRP1) from starch-utilizing yeast Saccharomycopsis fibuligera (2015), J. Microbiol. Biotechnol., 25, 1324-1327 .